A KEGG ortholog group

[Pathways]
- Cell cycle - yeast (map04111)
- Meiosis - yeast (map04113)
- Hippo signaling pathway - multiple species (map04392)

[Functional classification]
- Enzymes > 2. Transferases > 2.7  Transferring phosphorus-containing groups > 2.7.11  Protein-serine/threonine kinases > 2.7.11.1  non-specific serine/threonine protein kinase

Name of this ortholog: cell division control protein CDC15
KEGG ortholog K06683
Symbol: CDC15
EC: 2.7.11.1

[Genes in model organisms]
- Saccharomyces cerevisiae (budding yeast): CDC15

[References]
- Schweitzer B and Philippsen P. NPK1, a nonessential protein kinase gene in Saccharomyces cerevisiae with similarity to Aspergillus nidulans nimA. Mol Gen Genet 234:164-7 (1992) PMID:1495480
- Attner MA and Amon A. Control of the mitotic exit network during meiosis. Mol Biol Cell 23:3122-32 (2012) doi:10.1091/mbc.E12-03-0235
